A compound

[Properties]
Formula: C9H8O2
Exact mass: 148.0524
Mol weight: 148.16

[Reactions]
this compound + H2O <=> 3-(2-Hydroxyphenyl)propanoate (R03692, EC 3.1.1.35)
2 Indanone + Oxygen + 2 NADH + 2 H+ <=> 2 this compound + 2 NAD+ (R05430, EC 1.14.12.-)
2 Indanone + Oxygen + 2 NADPH + 2 H+ <=> 2 this compound + 2 NADP+ (R05432, EC 1.14.12.-)
Coumarin + NADH + H+ <=> this compound + NAD+ (R12838)

[Pathways]
Polycyclic aromatic hydrocarbon degradation (map00624)
Biosynthesis of various plant secondary metabolites (map00999)
Microbial metabolism in diverse environments (map01120)

The compound described above: Dihydrocoumarin
KEGG compound C02274
Also called: 3,4-Dihydrocoumarin

[Cross-references]
CAS: 119-84-6
PubChem: 5334
NIKKAJI: J36.832F
